Organism: Homo sapiens
Source: UniProt tissue, tissue

Members (79):
AAGAB, AKR1C1, ALCAM, APOBEC3A, AQP3, ATP2C1, CASP4, CD109, CD274, CELA2A, CELA3B, CFI, CHRNA9, CIB1, CLEC2A, COL12A1, CTNS, DAG1, DANCR, DCHS1, DDX11, DNAJA3, DUSP10, DUSP6, ENPP1, ETV4, EXPH5, EXTL3, FABP5, FBXO11, GRHL2, IFNK, IL17RE, IL1RL2, IL23A, IL31RA, IL36G, KAT2B, KAZN, KLHL24, KLK8, KRT24, KRT5, KRTCAP2, KRTCAP3, L2HGDH, MFRP, MICA, MMP28, MPEG1
NEIL3, NIPAL4, NLRP1, NRBF2, OPN3, OSMR, PADI2, PER2, PERP, PPP3CA, PPTC7, PTPN1, PTPN13, S100A2, SCEL, SCNN1A, SEMA7A, SERPINB6, SFRP1, SMARCAD1, TBC1D2, TGFA, TMEM123, TPT1, UCN, VAV3, YES1, YIPF4, ZBED2

Category: Keratinocytes